Reaction: NAD+ + H2O + Citral <-> NADH + H+ + 3,7-Dimethylocta-2,6-dienoic acid (SABIO-RK)
Pathways: Biosynthesis of secondary metabolites; Geraniol degradation
KEGG Reaction: R08086
MetaNetX Reaction: MNXR111665
Rhea Reaction: 34354
MetaCyc Reaction: RXN-11970

Homo sapiens: aldehyde dehydrogenase (NAD+) (EC 1.2.1.3), ALDH1A1 (P00352). Source: Mechanism of inhibition of aldehyde dehydrogenase by citral, a retinoid antagonist (PMID 10411631).
  - NAD+ + H2O + Citral => NADH + 3,7-Dimethylocta-2,6-dienoic acid + H+; tissue liver; rate law Michaelis-Menten; pH 7.4, 25 °C; Vmax 0.00122 ± 4.333e-05 mol s^-1 g^-1, kcat 0.1333 s^-1, concentration(NAD+) 0.0023 M, concentration(Citral) 0 to 4e-06 M, Vmax/Km(Citral) 290 l g^-1 s^-1, concentration(unknown compound) 4.1e-08 to 8.8e-08 M, Km(Citral) 4.2e-06 ± 4e-07 M
Homo sapiens: aldehyde dehydrogenase (NAD+) (EC 1.2.1.3), ALDH2 (P05091). Source: Mechanism of inhibition of aldehyde dehydrogenase by citral, a retinoid antagonist (PMID 10411631).
  - Citral + H2O + NAD+ => 3,7-Dimethylocta-2,6-dienoic acid + H+ + NADH; tissue liver; rate law Michaelis-Menten; pH 7.4, 25 °C; concentration(Citral) 0 to 7e-06 M, concentration(unknown compound) 1.14e-07 to 2.7e-07 M, Km(Citral) 1e-06 ± 4e-07 M, Vmax/Km(Citral) 288.3 l g^-1 s^-1, Vmax 0.0002883 ± 1.833e-05 mol s^-1 g^-1, concentration(NAD+) 0.0023 M, kcat 0.03167 s^-1
Homo sapiens: aldehyde dehydrogenase (NAD+) (EC 1.2.1.3), ALDH9A1 (P49189). Source: Mechanism of inhibition of aldehyde dehydrogenase by citral, a retinoid antagonist (PMID 10411631).
  - H2O + NAD+ + Citral => H+ + NADH + 3,7-Dimethylocta-2,6-dienoic acid; tissue liver; rate law Michaelis-Menten; pH 7.4, 25 °C; kcat 0.0001667 s^-1, concentration(NAD+) 0.002 M, Vmax 1.167e-06 ± 1.833e-05 mol s^-1 g^-1, Km(Citral) 8e-08 M, concentration(unknown compound) 1.3e-06 M, concentration(Citral) 0 to 0.00058 M